Kinetic measurements of one enzymatic reaction
Homo sapiens: enoyl-[acyl-carrier-protein] reductase (NADPH) (EC 1.3.1.104), MECR (Q9BV79). Source: Structural enzymological studies of 2-enoyl thioester reductase of the human mitochondrial FAS II pathway: new insights into its substrate recognition properties (PMID 18479707).
  - reverse direction; rate law Michaelis-Menten; recombinant; pH 7.5, 22 °C; concentration(trans-Tetradec-2-enoyl-CoA) 1.25e-06 to 0.0002 M, kcat/Km(trans-Tetradec-2-enoyl-CoA) 3.4e+05 M^-1 s^-1, kcat 1.4 ± 0.14 s^-1, concentration(unknown compound) 0.00027 mg/ml, Km(trans-Tetradec-2-enoyl-CoA) 4.3e-06 ± 1.1e-06 M, concentration(NADPH) 0.000125 M
  - reverse direction

Reaction: NADP+ + Myristoyl-CoA <-> H+ + NADPH + trans-Tetradec-2-enoyl-CoA (SABIO-RK)